# ykvU to stoA operon

Organism: Bacillus subtilis 168
Source: SubtiWiki

Genes in order:
1. ykvU (BSU_13830): spore cortex  membrane protein
2. stoA (BSU_13840): thiol-disulfide oxidoreductase

Sigma factor: sigE, sigG
